EC 6.1.1.17: glutamate-tRNA ligase (BRENDA) (part 3 of 6)
Reaction: ATP + L-glutamate + tRNAGlu = AMP + diphosphate + L-glutamyl-tRNAGlu

Metals and ions:
- Mg2+; Saccharomyces cerevisiae, Escherichia coli, Streptococcus pneumoniae, Acidithiobacillus ferrooxidans, Thermus thermophilus, Homo sapiens [Simader 2006a, Balg 2007, Mizrachi Nebenzahl 2007, Simader 2006b, Levican 2007, Gustilo 2007, Sekine 2006, Jia 2008]
- Mg2+ (Km: 0.28 mM, enzyme form GluRSE, aminoacylation); Triticum aestivum [Thomes 1983]
- Mg2+ (Km: 0.46 mM, enzyme form GluRSC, aminoacylation, Km: 0.38 mM, enzyme form GluRSP, aminoacylation); Triticum aestivum [Thomes 1983]
- Mg2+ (Km: 1.8 mM, ATP-diphosphate exchange, 4.8 mM, glutamate-tRNA formation); Vigna radiata var. radiata [Lea 1972]
- Mg2+ (Km: 2.2 mM, ATP-diphosphate exchange, 6.3 mM, glutamate-tRNA formation); Caesalpinia bondue [Lea 1972]
- Mg2+ (Km: 3.4 mM, ATP-diphosphate exchange); Hemerocallis fulva [Lea 1972]
- Mg2+ (optimal concentration is 10 mM); Escherichia coli [Powers 1978]
- Mg2+ (required); Vigna radiata var. radiata, Hemerocallis fulva, Caesalpinia bondue, Escherichia coli, Triticum aestivum, Thermus thermophilus, Acidithiobacillus ferrooxidans, Pseudomonas aeruginosa, Saccharomyces cerevisiae, Homo sapiens, Mus musculus [Lea 1972, Powers 1978, Thomes 1983, Desjardins 1998, Sekine 2003, Saha 2008, Katz 2010, Chongdar 2014, Chongdar 2015, Hu 2015, Hadd 2014, Lee 2016, Blais 2015]
- Mn2+ (can partially replace Mg2+ in activation, maximal efficiency at 5 mM is 71% of Mg2+-activation); Escherichia coli [Powers 1978]
- Zinc; Thermus thermophilus [Tateno 1995]
- Zinc (enzyme contains one zinc atom strongly bound, which is essential for its native conformation and its catalytic acitivity); Escherichia coli [Liu 1993]
- Zinc (enzyme does not contain zinc); Thermus thermophilus [Liu 1993, Kohda 1983]
- Zinc (enzyme molecule contains one atom of zinc); Escherichia coli [Bothra 1997]
- Zinc (no direct interaction of the zinc atom with tRNA. It may stabilize a region of polypeptide chain which is involved in acceptor stem binding); Escherichia coli [Bothra 1997]
- Zinc (zinc metalloenzyme); Bacillus subtilis, Escherichia coli [Liu 1993, Bothra 1997]
- Zn2+ (C-x-C-xn-C-x-H zinc-binding motif); Escherichia coli [Chongdar 2014]
- Zn2+ (bound at the active site, Zn2+ is essential for the proper binding of glutamate to GluRS. GluRS1 contains one Zn2+ ion per enzyme molecule, determination of the Zn2+ content of GluRS1 by mass spectrometry, overview. A relatively canonical SWIM motif, C-X-C-X24-C-X-E, forms a Zn2+-binding site); Acidithiobacillus ferrooxidans [Katz 2010]
- Zn2+ (dispensability of zinc and the putative zinc-binding domain in bacterial glutamyl-tRNA synthetase, overview. The association of enzyme GluRS with tRNAGlu but not with ATP is sensitive to perturbations of the zinc binding domain. Natively zinc-bound Ec-GluRS does not require zinc to be active); Escherichia coli [Chongdar 2015]

Activators (+):
- under high heme requirement for respiration increased levels of GluRS occur; Acidithiobacillus ferrooxidans [Levican 2007]
- Arc (cofactor protein ARC stimulates the catalytic activity of ERS1); Oryza sativa Japonica Group [Yang 2018]
- Arc1p (accessory protein Arc1p, SwissProt ID P46672); Saccharomyces cerevisiae [Simader 2006b]
- Arc1p (accessory protein Arc1p, structure of the interacting domains, crystals structure determination and analysis at 1.9 A resolution, phasing, model building, and refinement of Arc1p, unusual noncrystallographic symmetry in the structure of Arc1p, overview); Saccharomyces cerevisiae [Simader 2006a]
- Arc1p (protein from Aspergillus fumigatus, Accession code Q4QTS4, mediates stimulation of tRNA glutamylation); Saccharomyces cerevisiae [Graindorge 2005]
- Arc1p-N (residues 1-122 of Arc1p, recombinantly expressed, the GluRS-NArc1p-N complex represents an unusual mode of interaction); Saccharomyces cerevisiae [Simader 2006b]
- bovine serum albumin (optimal activity at 0.25 mg/ml); Escherichia coli [Powers 1978]
- Cytoplasmic protein Arc1p (forms a complex with glutamyl-tRNA synthetase, facilitates the delivery of tRNA molecules to the Arc1p-associated aminoacyl-tRNA synthetase); Saccharomyces cerevisiae [Simos 1996]
- Diphosphatase (the addition of diphosphatase dramatically stimulates the reaction rate); Plasmodium falciparum [Mailu 2013]
- spermine; Pseudomonas aeruginosa [Hu 2015]
- tRNA (GluRS is one of the aminoacyl-tRNA synthetases that require the cognate tRNA for specific amino acid recognition and activation, tRNA serves as the enzyme activator in the first step, and as the substrate in the second step of aminoacylation, overview, On the other hand, the main chain of the glutamate is immature glutamate-binding site in the absence of tRNA); Thermus thermophilus [Sekine 2006]

Inhibitors (-):
- ERS aminoacylation of tRNAGlu is inhibited by the tRNA fragments, RNA-protein interactions, ERS binding of minihelixGlu and fragments ASLGlu and ASLGlu-s2U34, overview; Escherichia coli [Gustilo 2007]
- rGtS and anti-rGtS antiserum significantly inhibits the adhesion of 3 pairs of encapsulated and unencapsulated strains of Streptococcus pneumoniae to human epithelial A549 cells; Streptococcus pneumoniae [Mizrachi Nebenzahl 2007]
- screening of 890 synthetic compounds for inhibitory activity against enzyme GluRS, fourteen compounds with inhibitory activity are identified, overview. Minimum inhibitory concentrations (MICs) are determined for each of the compounds against a panel of pathogenic bacteria; Pseudomonas aeruginosa [Hu 2015]
- (1R,2R)-1-(4-methylsulfonylphenyl)-2-(L-methionylsulfone-amido)-1,3-propanediol; Helicobacter pylori [Balg 2010]
- (1R,2R)-1-(4-nitrophenyl)-2-(L-ethionyl-sulfoneamido)-1,3-propanediol (competitive inhibition with respect to Asp-tRNAAsn); Helicobacter pylori [Balg 2010]
- (1R,2R)-1-phenyl-2-(L-methionyl-sulfone-amido)-1,3-propanediol; Helicobacter pylori [Balg 2010]
- (1R,2S)-1-(4-nitrophenyl)-2-(L-methionyl-sulfoneamido)-1,3-propanediol; Helicobacter pylori [Balg 2010]
- (1S,2R)-1-(4-nitrophenyl)-2-(L-methionyl-sulfoneamido)-1,3-propanediol; Helicobacter pylori [Balg 2010]
- (1S,2S)-1-(4-nitrophenyl)-2-(L-methionyl-sulfone-amido)-1,3-propanediol; Helicobacter pylori [Balg 2010]
- 1,10-phenanthroline (ATP protects the enzyme against zinc removal); Escherichia coli [Liu 1993]
- 5'-O-(N'-(L-pyroglutamyl)-sulfamoyl)adenosine (weak); Escherichia coli [Bernier 2005]
- 5'-O-(N-(L-glutamyl)-sulfamoyl)adenosine (potent competitive with respect to glutamic acid); Escherichia coli, Mus musculus [Bernier 2005]
- 5'-O-[N-(L-glutamyl)sulfamoyl]adenosine (i.e. glutamyl-sulfamoyl-adenosine or Glu-AMS, tRNAGlu increases the affinity of glutamyl-tRNA synthetase for its inhibitor glutamyl-sulfamoyl-adenosine, an analogue of the aminoacylation reaction intermediate glutamyl-AMP, thermodynamics of the enzyme-inhibitor interactions, overview. A significant entropic contribution for the interactions between Glu-AMS and GluRS in the absence of tRNA or in the presence of the cognate tRNAGlu or of the non-cognate tRNAPhe is indicated. The large negative enthalpy is the dominant contribution to DELTAGb in the absence of tRNA. The affinity of GluRS for Glu-AMS is not altered in the presence of the non-cognate tRNAPhe, but the dissociation constant Kd is decreased 50fold in the presence of tRNAGlu. Presence of an H-bond between Glu-AMS and the 3'-OH oxygen of the 3'-terminal ribose of tRNAGlu in the Glu-AMS/GluRS/tRNAGlu complex, molecular dynamics study); Escherichia coli [Blais 2015]
- 5'-O-[N-(Lglutamyl)sulfamoyl]adenosine (competitive inhibitor with respect to L-glutamate); Plasmodium falciparum [Mailu 2013]
- amino levulinic acid (indirect inhibition, growth of Acidithiobacillus ferrooxidans in aminolevulic acid inhibits the activity of GluRS1, the reduced activity of GluRS1 is the result of an interaction of the enzyme with heme or any other intermediate tetrrapyrrole, amino levulic acid added to the reaction mixture has no effect in the activity of GluRSs); Acidithiobacillus ferrooxidans [Levican 2007]
- chloramphenicol; Helicobacter pylori [Balg 2010]
- diphosphate; Plasmodium falciparum [Mailu 2013]
- diphosphate (competitive to ATP and L-glutamate, uncompetitive to tRNAGlu); Mycobacterium tuberculosis [Paravisi 2009]
- erythro-4-Hydroxy-DL-glutamic acid (glutamate transfer to tRNA); Vigna radiata var. radiata [Lea 1972]
- erythro-gamma-methyl-L-glutamic acid (glutamate transfer to tRNA); Vigna radiata var. radiata [Lea 1972]
- gamma-Globulin; Bacillus subtilis [Proulx 1983]
- Glu-AMS; Escherichia coli [Balg 2007]
- glutaminyl-beta-ketophosphonate-adenosine (i.e. Gln-KPA, competitive inhibition, non-cognate, binds at one site on the monomeric enzyme); Escherichia coli [Balg 2007]
- glutamol-AMP (competitive inhibition); Thermus thermophilus [Sekine 2003]
- glutamol-AMP (noncompetitive to ATP and L-glutamate); Mycobacterium tuberculosis [Paravisi 2009]
- glutamyl adenylate; Escherichia coli [Desjardins 1998]
- glutamyl cytidylate (weak inhibition); Escherichia coli [Desjardins 1998]
- glutamyl dihydrocytidylate (very weak inhibition); Escherichia coli [Desjardins 1998]
- glutamyl N6-benzoyladenylate; Escherichia coli [Desjardins 1998]
- glutamyl uridylate (very weak inhibition); Escherichia coli [Desjardins 1998]
- glutamyl-beta-ketophosphonate-adenosine (i.e. Glu-KPA, selective, competitive inhibition of GluRS, binds at one site on the monomeric enzyme); Escherichia coli [Balg 2007]
- H2O2 (GluRS1 activity is reversibly inactivated upon oxidation by hydrogen peroxide, the enzyme loses 90% activity after 10 min at 0.3 mM H2O2. tRNAGlu is able to protect GluRS1 against oxidative inactivation by hemin plus hydrogen peroxide. GluRS1 is the main enzyme responsible for supplying Glu-tRNAGlu for heme biosynthesis. Partial recovery of the enzymatic activity by treatment with DTT or 2-mercaptoethanol); Acidithiobacillus ferrooxidans [Katz 2010]
- heme; Chlamydomonas reinhardtii [Chang 1990]
- heme (indirect mechanism, when intracellular heme is in excess, the cells respond by a dramatic decrease of GluRS activity, heme or any other precursor tetrapyrrole is the intracellular effector that triggers this regulatory mechanism); Acidithiobacillus ferrooxidans [Levican 2007]
- hemin (GluRS1 activity is reversibly inactivated upon oxidation by hemin. tRNAGlu is able to protect GluRS1 against oxidative inactivation by hemin plus hydrogen peroxide); Acidithiobacillus ferrooxidans [Katz 2010]
- hemin (recombinant GluRS1 enzyme is inhibited in vitro by hemin, but NADPH restores its activity, GluRS2 is also inhibited by hemin to a similar extent as GluRS1); Acidithiobacillus ferrooxidans [Levican 2007]
- KCl (100 mM, 15% inhibition of ATP-diphosphate exchange, 500 mM, 62% inhibition); Vigna radiata var. radiata [Lea 1972]
- KCl (aminoacylation); Thermus thermophilus [Kohda 1983]
- LiCl (100 mM, 22% inhibition of ATP-diphosphate exchange, 500 mM, 73% inhibition); Vigna radiata var. radiata [Lea 1972]
- N'-(3-chlorophenyl)-N-(5,5-dimethyl-3-[(E)-[(2E)-3-(5-nitrofuran-2-yl)prop-2-en-1-ylidene]amino]-2-sulfanylidene-1,3-thiazolidin-4-yl)-N-hydroxyurea (competitive with glutamic acid but noncompetitive with ATP); Pseudomonas aeruginosa [Hu 2015]
- N-(2,4-difluorophenyl)-N'-[4-[1-phenyl-3-(trifluoromethyl)-1H-pyrazol-5-yl]phenyl]urea (noncompetitive with both ATP and glutamic acid); Pseudomonas aeruginosa [Hu 2015]
- N6-Benzoyl-L-glutamyl AMP (specific for glutamyl-tRNA synthetase, does not inhibit glutaminyl-tRNA synthetase); Escherichia coli [Dorion 1993]
- NaCl (100 mM, 40% inhibition of ATP-diphosphate exchange, 500 mM, 91% inhibition); Vigna radiata var. radiata [Lea 1972]
- NH4Cl (100 mM, 31% inhibition of ATP-diphosphate exchange, 500 mM, 82% inhibition of ATP-diphosphate exchange); Vigna radiata var. radiata [Lea 1972]
- p-hydroxymercuribenzoate; Escherichia coli [Kern 1979a]
- threo-4-Hydroxy-L-glutamic acid (glutamate transfer to tRNA); Caesalpinia bondue, Vigna radiata var. radiata [Lea 1972]
- threo-4-Methyl-D-glutamic acid (glutamate transfer to tRNA); Caesalpinia bondue, Vigna radiata var. radiata [Lea 1972]

Ki:
- inhibition kinetics; Escherichia coli [Balg 2007]
- kinetics of inhibitory tRNA fragments, overview; Escherichia coli [Gustilo 2007]
- 0.0000028 mM for 5'-O-(N-(L-glutamyl)-sulfamoyl)adenosine; Escherichia coli [Bernier 2005]
- 0.0000028 mM for 5'-O-[N-(L-glutamyl)sulfamoyl]adenosine (pH and temperature not specified in the publication); Escherichia coli [Blais 2015]
- 0.0000028 mM for Glu-AMS (pH 7.2, 37°C, versus L-glutamate); Escherichia coli [Balg 2007]
- 0.00007 mM for 5'-O-(N-(L-glutamyl)-sulfamoyl)adenosine; Mus musculus [Bernier 2005]
- 0.0007 mM for 5'-O-[N-(Lglutamyl)sulfamoyl]adenosine (in 100 mM HEPES-KOH, pH 7.2, 30 mM KOH, 12 mM MgCl2, 2 mM dithiothreitol, at 37°C); Plasmodium falciparum [Mailu 2013]
- 0.0012 mM for glutamol-AMP (pH 7.5, 65°C); Thermus thermophilus [Sekine 2003]
- 0.0015 mM for glutamol-AMP (substrate ATP, pH 7.3, 37°C); Mycobacterium tuberculosis [Paravisi 2009]
- 0.003 mM for glutamyl adenylate (37°C); Escherichia coli [Desjardins 1998]
- 0.0039 mM for glutamol-AMP (substrate L-glutamate, pH 7.3, 37°C); Mycobacterium tuberculosis [Paravisi 2009]
- 0.0039 mM for glutamol-AMP (substrate tRNAGlu, pH 7.3, 37°C); Mycobacterium tuberculosis [Paravisi 2009]
- 0.015 mM for 5'-O-(N'-(L-pyroglutamyl)-sulfamoyl)adenosine; Escherichia coli [Bernier 2005]
- 0.018 mM for glutamyl-beta-ketophosphonate-adenosine (pH 7.2, 37°C, versus L-glutamate); Escherichia coli [Balg 2007]
- 0.027 mM for (1R,2R)-1-(4-nitrophenyl)-2-(L-ethionyl-sulfoneamido)-1,3-propanediol (pH 7.0, temperature not specified in the publication); Helicobacter pylori [Balg 2010]
- 0.027 mM for diphosphate (substrate ATP, pH 7.3, 37°C); Mycobacterium tuberculosis [Paravisi 2009]
- 0.06 mM for glutamyl N6-benzoyladenylate (37°C); Escherichia coli [Desjardins 1998]
- 0.101 mM for diphosphate (substrate L-glutamate, pH 7.3, 37°C); Mycobacterium tuberculosis [Paravisi 2009]
- 0.12 mM for (1R,2R)-1-(4-methylsulfonylphenyl)-2-(L-methionylsulfone-amido)-1,3-propanediol (pH 7.0, temperature not specified in the publication); Helicobacter pylori [Balg 2010]
- 0.16 mM for (1S,2S)-1-(4-nitrophenyl)-2-(L-methionyl-sulfone-amido)-1,3-propanediol (pH 7.0, temperature not specified in the publication); Helicobacter pylori [Balg 2010]
- 0.37 mM for (1R,2S)-1-(4-nitrophenyl)-2-(L-methionyl-sulfoneamido)-1,3-propanediol (pH 7.0, temperature not specified in the publication); Helicobacter pylori [Balg 2010]
- 0.4 mM for (1R,2R)-1-phenyl-2-(L-methionyl-sulfone-amido)-1,3-propanediol (pH 7.0, temperature not specified in the publication); Helicobacter pylori [Balg 2010]
- 0.63 mM for glutamyl cytidylate (37°C); Escherichia coli [Desjardins 1998]
- 1.85 mM for chloramphenicol (pH 7.0, temperature not specified in the publication); Helicobacter pylori [Balg 2010]
- 16.7 mM for glutamyl dihydrocytidylate (37°C); Escherichia coli [Desjardins 1998]
- 2.75 mM for glutamyl uridylate (37°C); Escherichia coli [Desjardins 1998]
- 2.8 mM for (1S,2R)-1-(4-nitrophenyl)-2-(L-methionyl-sulfoneamido)-1,3-propanediol (pH 7.0, temperature not specified in the publication); Helicobacter pylori [Balg 2010]
- 2.9 mM for glutaminyl-beta-ketophosphonate-adenosine (pH 7.2, 37°C, versus L-glutamate); Escherichia coli [Balg 2007]

IC50:
- 0.0219 mM for N-(2,4-difluorophenyl)-N'-[4-[1-phenyl-3-(trifluoromethyl)-1H-pyrazol-5-yl]phenyl]urea (pH 7.5, 37°C); Pseudomonas aeruginosa [Hu 2015]
- 0.0249 mM for N'-(3-chlorophenyl)-N-(5,5-dimethyl-3-[(E)-[(2E)-3-(5-nitrofuran-2-yl)prop-2-en-1-ylidene]amino]-2-sulfanylidene-1,3-thiazolidin-4-yl)-N-hydroxyurea (pH 7.5, 37°C); Pseudomonas aeruginosa [Hu 2015]

KM:
- Km for diverse modified forms of tRNAAsp and tRNAGlu; Escherichia coli [Sekine 1999]
- Km-values of mutant enzymes; Thermus thermophilus [Nureki 1995]
- Michaelis-Menten steady-state kinetic model; Pseudomonas aeruginosa [Hu 2015]
- as the KCl concentration is raised from 0 to 100 mM, the Km value for L-glutamate in the reaction with E. coli tRNAGlu is remarkably increased wheras the Km value for glutamate with Thermus thermophilus tRNAGlu is slightly increased; Thermus thermophilus [Hara-Yokoyama 1986]
- kinetics; Escherichia coli [Gustilo 2007]
- kinetics, diverse tRNAGlu mutants; Escherichia coli [Madore 1999]
- steady-state and transient kinetic analysis; Saccharomyces cerevisiae [Hadd 2014]
- steady-state kinetics of isozymes GluRS1 and GluRS2; Acidithiobacillus ferrooxidans [Levican 2007]
- 0.0000032 mM for tRNAGlu (in the presence of diphosphatase, in 100 mM HEPES-KOH, pH 7.2, 30 mM KOH, 12 mM MgCl2, 2 mM dithiothreitol, at 37°C); Plasmodium falciparum [Mailu 2013]
- 0.0000497 mM for tRNAGlu (in 100 mM HEPES-KOH, pH 7.2, 30 mM KOH, 12 mM MgCl2, 2 mM dithiothreitol, at 37°C); Plasmodium falciparum [Mailu 2013]
- 0.0000767 mM for tRNAGln (in 100 mM HEPES-KOH, pH 7.2, 30 mM KOH, 12 mM MgCl2, 2 mM dithiothreitol, at 37°C); Plasmodium falciparum [Mailu 2013]
- 0.00008 mM for tRNAGlu; Escherichia coli [Kern 1979a]
- 0.0000911 mM for tRNAGln (in the presence of diphosphatase, in 100 mM HEPES-KOH, pH 7.2, 30 mM KOH, 12 mM MgCl2, 2 mM dithiothreitol, at 37°C); Plasmodium falciparum [Mailu 2013]
- 0.0001 mM for tRNAGlu; Escherichia coli [Lapointe 1985]
- 0.00012 mM for tRNAGlu (56000 MW subunit alone); Escherichia coli [Lapointe 1972c]
- 0.00015 mM for tRNAAsp; Escherichia coli [Dubois 2004]
- 0.0002 mM for tRNAGlu (enzyme forms GluRSC and GluRSP, aminoacylation); Triticum aestivum [Thomes 1983]
- 0.0002 mM for tRNAGlu (pH 7.2, 37°C, recombinant His-tagged enzyme); Escherichia coli [Gustilo 2007]
- 0.00024 mM for tRNA3Glu; Escherichia coli [Lapointe 1972b]
- 0.00027 mM for tRNAGlu; Homo sapiens [Nagao 2009]
- 0.0003 mM for tRNAGlu (56000 MW subunit and 46000 MW subunit); Escherichia coli [Lapointe 1972c]
- 0.00042 mM for tRNA1Glu; Escherichia coli [Lapointe 1972b]
- 0.00044 mM for tRNAGlu (enzyme form GluRSE, aminoacylation); Triticum aestivum [Thomes 1983]
- 0.00045 mM for tRNAGlu (in presence of the GluRS-Arc1p complex); Saccharomyces cerevisiae [Graindorge 2005]
- 0.00046 mM for tRNA2Glu; Escherichia coli [Lapointe 1972b]
- 0.0006 mM for tRNAGlu (substrate from E. coli); Thermus thermophilus [Hara-Yokoyama 1984]
- 0.00065 mM for tRNAGlu (substrate from Thermus thermophilus); Thermus thermophilus [Hara-Yokoyama 1984]
- 0.00068 mM for tRNAGlu (pH 7.5, 37°C); Pseudomonas aeruginosa [Hu 2015]
- 0.0012 mM for tRNAGlu (pH and temperature not specified in the publication); Saccharomyces cerevisiae [Hadd 2014]
- 0.00133 mM for tRNAGln(CUG) (wild type enzyme, pH and temperature not specified in the publication); Methanothermobacter thermautotrophicus [O'Donoghue 2011]
- 0.001401 mM for L-glutamate (in 100 mM HEPES-KOH, pH 7.2, 30 mM KOH, 12 mM MgCl2, 2 mM dithiothreitol, at 37°C); Plasmodium falciparum [Mailu 2013]
- 0.0017 mM for tRNAGln; Homo sapiens [Nagao 2009]
- 0.0019 mM for tRNAGlu (wild-type); Escherichia coli [Saha 2009]
- 0.0023 mM for Glu; Tetradesmus obliquus [Vothknecht 1994]
- 0.00235 mM for ATP (in 100 mM HEPES-KOH, pH 7.2, 30 mM KOH, 12 mM MgCl2, 2 mM dithiothreitol, at 37°C); Plasmodium falciparum [Mailu 2013]
- 0.00273 mM for tRNAGlu (wild-type enzyme); Thermus thermophilus [Nureki 1995]
- 0.00361 mM for tRNAGlu (wild type enzyme, pH and temperature not specified in the publication); Methanothermobacter thermautotrophicus [O'Donoghue 2011]
- 0.0047 mM for wild type tRNAGlu (recombinant wild-type enzyme, 65°C); Thermus thermophilus [Sekine 2001]
- 0.00539 mM for tRNAGln(UUG) (wild type enzyme, pH and temperature not specified in the publication); Methanothermobacter thermautotrophicus [O'Donoghue 2011]
- 0.01 mM for Glu (enzyme form GluRSC, aminoacylation); Triticum aestivum [Thomes 1983]
- 0.023 mM for ATP (wild-type enzyme); Thermus thermophilus [Nureki 1995]
- 0.027 mM for Glu (56000 MW subunit and 46000 MW subunit); Escherichia coli [Lapointe 1972c]
- 0.043 mM for tRNAGlu mutant C36G (recombinant wild-type enzyme, 65°C); Thermus thermophilus [Sekine 2001]
- 0.05 mM for Glu; Escherichia coli [Powers 1978]
- 0.055 mM for tRNAGlu mutant C36G (recombinant mutant R358Q, 65°C); Thermus thermophilus [Sekine 2001]
- 0.056 mM for tRNAGlu (wild-type tRNA substrate, pH 7.2, 37°C); Escherichia coli [Sekine 1999]
- 0.07 mM for L-Glu; Thermus thermophilus [Hara-Yokoyama 1984]
- 0.08 mM for ATP (pH 7.3, 37°C); Mycobacterium tuberculosis [Paravisi 2009]
- 0.083 mM for Glu (enzyme forms GluRSP and GluRSE, aminoacylation); Triticum aestivum [Thomes 1983]
- 0.085 mM for wild type tRNAGlu (recombinant mutant R358Q, 65°C); Thermus thermophilus [Sekine 2001]
- 0.086 mM for Glu (56000 MW subunit alone); Escherichia coli [Lapointe 1972c]
- 0.1 mM for ATP; Chlamydomonas reinhardtii [Chen 1990]
- 0.1 mM for ATP (ATP, , 56000 MW subunit and 46000 MW subunit); Escherichia coli [Lapointe 1972c]
- 0.1 mM for ATP (Glu); Escherichia coli [Kern 1979a, Lapointe 1985]
- 0.12 mM for L-Glu (wild-type); Thermus thermophilus [Nureki 1995]
- 0.17 mM for ATP; Escherichia coli [Dubois 2004]
- 0.18 mM for ATP; Escherichia coli [Kern 1979a]
- 0.2 mM for ATP; Escherichia coli [Lapointe 1985]
- 0.2 mM for Glu; Mus musculus [Bernier 2005]
- 0.23 mM for ATP; Thermus thermophilus [Hara-Yokoyama 1984]
- 0.25 mM for ATP (56000 MW subunit alone); Escherichia coli [Lapointe 1972c]
- 0.32 mM for ATP (ATP-diphosphate exchange); Escherichia coli [Lapointe 1972c]
- 0.7 mM for tRNAGlu (pH 7.3, 37°C); Mycobacterium tuberculosis [Paravisi 2009]
- 2.7 mM for L-glutamate (pH 7.3, 37°C); Mycobacterium tuberculosis [Paravisi 2009]
- 20 mM for L-glutamate (pH and temperature not specified in the publication); Saccharomyces cerevisiae [Hadd 2014]
- 3 mM for Glu; Escherichia coli [Dubois 2004]

References:
[Chen 1990] Chen, M.W.; Jahn, D.; Schon, A.; O'Neill, G.P.O.; Söll, D. Purification and characterization of Chlamydomonas reinhardtii chloroplast glutamyl-tRNA synthetase, a natural misacylating enzyme (1990), J. Biol. Chem., 265, 4054-4057.
[Dorion 1993] Dorion, C.; Chenvert, R.; Lacoste, L.; Lapointe, J. Synthesis of an inhibitor of glutamyl-tRNA synthetase (1993), Bioorg. Med. Chem. Lett., 3, 2699-2702.
[Tateno 1995] Tateno, M.; Nureki, O.; Sekine, S.i.; Kaneda, K.; Go, M.; Yokoyama, S. A three-dimensional structure model of the complex of glutamyl-tRNA synthetase and its cognate tRNA (1995), FEBS Lett., 377, 77-81.
[Simos 1996] Simos, G.; Segref, A.; Fasiolo, F.; Hellmuth, K.; Shevchenko, A.; Mann, M.; Hurt, E.C. The yeast protein Arc1p binds to tRNA and functions as a cofactor for the methionyl- and glutamyl-tRNA synthetases (1996), EMBO J., 15, 5437-5448.
[Chang 1990] Chang, T.E.; Wegmann, B.; Wang, W. Purification and characterization of glutamyl-tRNA synthetase. An enzyme involved in chlorophyll biosynthesis (1990), Plant Physiol., 93, 1641-1649.
[Nureki 1995] Nureki, O.; Vassylyev, D.G.; Katayanagi, K.; Shimizu, T.; Sekine, S.i.; Kigawa, T.; Miyazawa, T.; Yokoyama, S.; Morikawa, K. Architectures of class-defining and specific domains of glutamyl-tRNA synthetase (1995), Science, 267, 1958-1965.
[Liu 1993] Liu, J.; Lin, S.X.; Blochet, J.E.; Pezolet, M.; Lapointe, J. The glutamyl-tRNA synthetase of Escherichia coli contains one atom of zinc essential for its native conformation and its catalytic activity (1993), Biochemistry, 32, 11390-11396.
[Lapointe 1972b] Lapointe, J.; Söll, D. Glutamyl transfer ribonucleic acid synthetase of Escherichia coli. II. Interaction with intact glutamyl transfer ribonucleic acid (1972), J. Biol. Chem., 247, 4975-4981.
[Lapointe 1972c] Lapointe, J.; Soll, D. Glutamyl transfer ribonucleic acid synthetase of Escherichia coli (1972), J. Biol. Chem., 247, 4982-4985.
[Lea 1972] Lea, P.J.; Fowden, L. Stereospecificity of glutamyl-tRNA synthetase isolated from higher plants (1972), Phytochemistry, 11, 2129-2138.
[Powers 1978] Powers, D.M.; Ginsburg, A. Monomeric structure of glutamyl-tRNA synthetase in Escherichia coli (1978), Arch. Biochem. Biophys., 191, 673-679.
[Kern 1979a] Kern, D.; Potier, S.; Boulanger, Y.; Lapointe, J. The Monomeric glutamyl-tRNA synthetase of Escherichia coli. Purification and relation between its structural and catalytic properties (1979), J. Biol. Chem., 254, 518-524.
[Proulx 1983] Proulx, M.; Duplain, L.; Lacoste, L.; Yaguchi, M.; Lapointe, J. The monomeric glutamyl-tRNA synthetase from Bacillus subtilis 168 and its regulatory factor. Their purification, characterization, and the study of their interaction (1983), J. Biol. Chem., 258, 753-759.
[Thomes 1983] Thomes, J.C.; Ratinaud, M.H.; Julien, R. Dimeric glutamyl-tRNA synthetases from wheat. Kinetic properties and functional structures (1983), Eur. J. Biochem., 135, 479-484.
[Kohda 1983] Kohda, D.; Hara, M.; Yokoyama, S.; Miyazawa, T. Aminoacyl-tRNA synthetases from an extreme thermophile, Thermus thermophilus HB8 (1983), Nucleic Acids Symp. Ser., 12, 153-154.
[Hara-Yokoyama 1984] Hara-Yokoyama, M.; Yokoyama, S.; Miyazawa, T. Purification and characterization of glutamyl-tRNA synthetase from an extreme thermophile, Thermus thermophilus HB8 (1984), J. Biochem., 96, 1599-1607.
[Lapointe 1985] Lapointe, J.; Levasseur, S.; Kern, D. Glutamyl-tRNA synthetase from Escherichia coli (1985), Methods Enzymol., 113, 42-49.
[Hara-Yokoyama 1986] Hara-Yokoyama, M.; Yokoyama, S.; Miyazawa, T. Conformation change of tRNAGlu in the complex with glutamyl-tRNA synthetase is required for specific binding of L-glutamate (1986), Biochemistry, 25, 7031-7036.
[Vothknecht 1994] Vothknecht, U.C.; Senger, H.; Dörnemann, D. Purification and partial characterization of a glutamyl-tRNA synthetase from the unicellular green alga Scenedesmus obliquus, mutant C-2A' (1994), Planta, 192, 256-260.
[Bothra 1997] Bothra, A.K.; Roy, S.; Mandal, C.; Mukhophadhyay, C. Role of zinc in tRNA-acceptor stem binding by glutamyl-tRNA synthetase from E. coli: a molecular modeling study (1997), J. Biomol. Struct. Dyn., 15, 19-25.
[Desjardins 1998] Desjardins, M.; Garneau, S.; Desgagnes, J.; Lacoste, L.; Yang, F.; Lapointe, J.; Chenevert, R. Glutamyl adenylate analogs are inhibitors of glutamyl-tRNA synthetase (1998), Bioorg. Chem., 26, 1-13.
[Sekine 2003] Sekine, S.; Nureki, O.; Dubois, D.Y.; Bernier, S.; Chenevert, R.; Lapointe, J.; Vassylyev, D.G.; Yokoyama, S. ATP binding by glutamyl-tRNA synthetase is switched to the productive mode by tRNA binding (2003), EMBO J., 22, 676-688.
[Sekine 1999] Sekine, S.I.; Nureki, O.; Tateno, M.; Yokoyama, S. The identity determinants required for the discrimination between tRNAGlu and tRNAAsp by glutamyl-tRNA synthetase from Escherichia coli (1999), Eur. J. Biochem., 261, 354-360.
[Madore 1999] Madore, E.; Florentz, C.; Giege, R.; Sekine, S.; Yokoyama, S.; Lapointe, J. Effect of modified nucleotides on Escherichia coli tRNAGlu structure and on its aminoacylation by glutamyl-tRNA synthetase. Predominant and distinct roles of the mnm5 and s2 modifications of U34 (1999), Eur. J. Biochem., 266, 1128-1135.
[Sekine 2001] Sekine, S.; Nureki, O.; Shimada, A.; Vassylyev, D.G.; Yokoyama, S. Structural basis for anticodon recognition by discriminating glutamyl-tRNA synthetase (2001), Nat. Struct. Biol., 8, 203-206.
[Graindorge 2005] Graindorge, J.S.; Senger, B.; Tritch, D.; Simos, G.; Fasiolo, F. Role of Arc1p in the modulation of yeast glutamyl-tRNA synthetase activity (2005), Biochemistry, 44, 1344-1352.
[Bernier 2005] Bernier, S.; Dubois, D.Y.; Habegger-Polomat, C.; Gagnon, L.P.; Lapointe, J.; Chenevert, R. Glutamylsulfamoyladenosine and pyroglutamylsulfamoyladenosine are competitive inhibitors of E. coli glutamyl-tRNA synthetase (2005), J. Enzyme Inhib. Med. Chem., 20, 61-67.
[Dubois 2004] Dubois, D.Y.; Blaise, M.; Becker, H.D.; Campanacci, V.; Keith, G.; Giege, R.; Cambillau, C.; Lapointe, J.; Kern, D. An aminoacyl-tRNA synthetase-like protein encoded by the Escherichia coli yadB gene glutamylates specifically tRNAAsp (2004), Proc. Natl. Acad. Sci. USA, 101, 7530-7535.
[Simader 2006a] Simader, H.; Hothorn, M.; Suck, D. Structures of the interacting domains from yeast glutamyl-tRNA synthetase and tRNA-aminoacylation and nuclear-export cofactor Arc1p reveal a novel function for an old fold (2006), Acta Crystallogr. Sect. D, 62, 1510-1519.
[Balg 2007] Balg, C.; Blais, S.P.; Bernier, S.; Huot, J.L.; Couture, M.; Lapointe, J.; Chenevert, R. Synthesis of beta-ketophosphonate analogs of glutamyl and glutaminyl adenylate, and selective inhibition of the corresponding bacterial aminoacyl-tRNA synthetases (2007), Bioorg. Med. Chem., 15, 295-304.
[Mizrachi Nebenzahl 2007] Mizrachi Nebenzahl, Y.; Bernstein, A.; Portnoi, M.; Shagan, M.; Rom, S.; Porgador, A.; Dagan, R. Streptococcus pneumoniae surface-exposed glutamyl tRNA synthetase, a putative adhesin, is able to induce a partially protective immune response in mice (2007), J. Infect. Dis., 196, 945-953.
[Simader 2006b] Simader, H.; Hothorn, M.; Koehler, C.; Basquin, J.; Simos, G.; Suck, D. Structural basis of yeast aminoacyl-tRNA synthetase complex formation revealed by crystal structures of two binary sub-complexes (2006), Nucleic Acids Res., 34, 3968-3979.
[Levican 2007] Levican, G.; Katz, A.; de Armas, M.; Nunez, H.; Orellana, O. Regulation of a glutamyl-tRNA synthetase by the heme status (2007), Proc. Natl. Acad. Sci. USA, 104, 3135-3140.
[Gustilo 2007] Gustilo, E.M.; Dubois, D.Y.; Lapointe, J.; Agris, P.F. E. coli glutamyl-tRNA synthetase is inhibited by anticodon stem-Loop domains and a minihelix (2007), RNA Biol., 4, 85-92.
[Sekine 2006] Sekine, S.; Shichiri, M.; Bernier, S.; Chenevert, R.; Lapointe, J.; Yokoyama, S. Structural bases of transfer RNA-dependent amino acid recognition and activation by glutamyl-tRNA synthetase (2006), Structure, 14, 1791-1799.
[Saha 2008] Saha, R.; Dasgupta, S.; Basu, G.; Roy, S. A chimeric glutamyl: glutaminyl-tRNA synthetase: implications for evolution (2008), Biochem. J., 15, 449-455.
[Jia 2008] Jia, J.; Arif, A.; Ray, P.S.; Fox, P.L. WHEP domains direct noncanonical function of glutamyl-prolyl tRNA synthetase in translational control of gene expression (2008), Mol. Cell, 29, 679-690.
[Saha 2009] Saha, R.; Dasgupta, S.; Basu, G.; Roy, S. A chimaeric glutamyl:glutaminyl-tRNA synthetase: Implications for evolution (2009), Biochem. J., 417, 449-455.
[Paravisi 2009] Paravisi, S.; Fumagalli, G.; Riva, M.; Morandi, P.; Morosi, R.; Konarev, P.V.; Petoukhov, M.V.; Bernier, S.; Chenevert, R.; Svergun, D.I.; Curti, B.; Vanoni, M.A. Kinetic and mechanistic characterization of Mycobacterium tuberculosis glutamyl-tRNA synthetase and determination of its oligomeric structure in solution (2009), FEBS J., 276, 1398-1417.
[Nagao 2009] Nagao, A.; Suzuki, T.; Katoh, T.; Sakaguchi, Y.; Suzuki, T. Biogenesis of glutaminyl-mt tRNAGln in human mitochondria (2009), Proc. Natl. Acad. Sci. USA, 106, 16209-16214.
[Katz 2010] Katz, A.; Banerjee, R.; de Armas, M.; Ibba, M.; Orellana, O. Redox status affects the catalytic activity of glutamyl-tRNA synthetase (2010), Biochem. Biophys. Res. Commun., 398, 51-55.
[Balg 2010] Balg, C.; De Mieri, M.; Huot, J.L.; Blais, S.P.; Lapointe, J.; Chenevert, R. Inhibition of Helicobacter pylori aminoacyl-tRNA amidotransferase by chloramphenicol analogs (2010), Bioorg. Med. Chem., 18, 7868-7872.
[Mailu 2013] Mailu, B.M.; Ramasamay, G.; Mudeppa, D.G.; Li, L.; Lindner, S.E.; Peterson, M.J.; DeRocher, A.E.; Kappe, S.H.; Rathod, P.K.; Gardner, M.J. A nondiscriminating glutamyl-tRNA synthetase in the Plasmodium apicoplast: the first enzyme in an indirect aminoacylation pathway (2013), J. Biol. Chem., 288, 32539-32552.
[O'Donoghue 2011] O'Donoghue, P.; Sheppard, K.; Nureki, O.; Soell, D. Rational design of an evolutionary precursor of glutaminyl-tRNA synthetase (2011), Proc. Natl. Acad. Sci. USA, 108, 20485-20490.
[Chongdar 2014] Chongdar, N.; Dasgupta, S.; Datta, A.B.; Basu, G. Preliminary X-ray crystallographic analysis of an engineered glutamyl-tRNA synthetase from Escherichia coli (2014), Acta Crystallogr. Sect. F, 70, 922-927 .
[Chongdar 2015] Chongdar, N.; Dasgupta, S.; Datta, A.B.; Basu, G. Dispensability of zinc and the putative zinc-binding domain in bacterial glutamyl-tRNA synthetase (2015), Biosci. Rep., 35, e00184 .
[Hu 2015] Hu, Y.; Guerrero, E.; Keniry, M.; Manrrique, J.; Bullard, J.M. Identification of chemical compounds that inhibit the function of glutamyl-tRNA synthetase from Pseudomonas aeruginosa (2015), J. Biomol. Screen., 20, 1160-1170 .
[Hadd 2014] Hadd, A.; Perona, J.J. Coevolution of specificity determinants in eukaryotic glutamyl- and glutaminyl-tRNA synthetases (2014), J. Mol. Biol., 426, 3619-3633 .
[Lee 2016] Lee, E.Y.; Lee, H.C.; Kim, H.K.; Jang, S.Y.; Park, S.J.; Kim, Y.H.; Kim, J.H.; Hwang, J.; Kim, J.H.; Kim, T.H.; Arif, A.; Kim, S.Y.; Choi, Y.K.; Lee, C.; Lee, C.H.; Jung, J.U.; Fox, P.L.; Kim, S.; Lee, J.S.; Kim, M.H. Infection-specific phosphorylation of glutamyl-prolyl tRNA synthetase induces antiviral immunity (2016), Nat. Immunol., 17, 1252-1262 .
[Blais 2015] Blais, S.P.; Kornblatt, J.A.; Barbeau, X.; Bonnaure, G.; Laguee, P.; Chenevert, R.; Lapointe, J. tRNAGlu increases the affinity of glutamyl-tRNA synthetase for its inhibitor glutamyl-sulfamoyl-adenosine, an analogue of the aminoacylation reaction intermediate glutamyl-AMP mechanistic and evolutionary implications (2015), PLoS ONE, 10, e0121043 .
[Yang 2018] Yang, X.; Li, G.; Tian, Y.; Song, Y.; Liang, W.; Zhang, D. A rice glutamyl-tRNA synthetase modulates early anther cell division and patterning (2018), Plant Physiol., 177, 728-744.